Organism: Salmonella choleraesuis (strain SC-B67)

Sub-pathway: dimethylallyl diphosphate from (2E)-4-hydroxy-3-methylbutenyl diphosphate
Step 1 of 1: 4-hydroxy-3-methylbut-2-enyl diphosphate reductase, gene ispH (SCH_0043), UniProt Q57TL2, EC 1.17.7.4
  isopentenyl diphosphate + 2 oxidized [2Fe-2S]-[ferredoxin] + H2O = (2E)-4-hydroxy-3-methylbut-2-enyl diphosphate + 2 reduced [2Fe-2S]-[ferredoxin] + 2 H(+) [RHEA:24488]
  dimethylallyl diphosphate + 2 oxidized [2Fe-2S]-[ferredoxin] + H2O = (2E)-4-hydroxy-3-methylbut-2-enyl diphosphate + 2 reduced [2Fe-2S]-[ferredoxin] + 2 H(+) [RHEA:24825]
  Cofactors: [4Fe-4S] cluster
  Function: Catalyzes the conversion of 1-hydroxy-2-methyl-2-(E)-butenyl 4-diphosphate (HMBPP) into a mixture of isopentenyl diphosphate (IPP) and dimethylallyl diphosphate (DMAPP). Acts in the terminal step of the DOXP/MEP pathway for isoprenoid precursor biosynthesis.
  Evidence for the pathway: by sequence model

Sub-pathway: dimethylallyl diphosphate from isopentenyl diphosphate
Step 1 of 1: Isopentenyl-diphosphate Delta-isomerase, gene idi (SCH_2979), UniProt Q57K77, EC 5.3.3.2
  isopentenyl diphosphate = dimethylallyl diphosphate [RHEA:23284]
  Cofactors: Mg(2+), Mn(2+)
  Location: Cytoplasm
  Function: Catalyzes the 1,3-allylic rearrangement of the homoallylic substrate isopentenyl (IPP) to its highly electrophilic allylic isomer, dimethylallyl diphosphate (DMAPP).
  Evidence for the pathway: by sequence model

Pathway: dimethylallyl diphosphate biosynthesis (isoprenoid biosynthesis) in Salmonella choleraesuis (strain SC-B67).
